carbocyclic fatty acyl-CoA
==========================

SwissLipids class SLM:000782257.
Parent class: Fatty acyl-CoAs
ChEBI: CHEBI:157669
Lipid structures in the class: 2